Reaction: a trans-2-enoyl-[acyl-carrier protein] (MNXM162559) + H2O (WATER) = a (3R)-3-hydroxyacyl-[acyl-carrier protein] (MNXM738487)
Mass and charge balanced.
Compounds:
- a trans-2-enoyl-[acyl-carrier protein] (MNXM162559; metacycM:TRANS-D2-ENOYL-ACP), C18H28N3O9PS*3, charge -1, SMILES [*]C/C=C/C(=O)SCCNC(=O)CCNC(=O)[C@H](O)C(C)(C)COP(=O)([O-])OC[C@H](N[*])C([*])=O
- H2O (WATER; mnx:WATER), H2O, charge 0, SMILES [H]O[H]
- a (3R)-3-hydroxyacyl-[acyl-carrier protein] (MNXM738487; metacycM:OH-ACYL-ACP), C18H30N3O10PS*3, charge -1, SMILES [*]C[C@@H](O)CC(=O)SCCNC(=O)CCNC(=O)[C@H](O)C(C)(C)COP(=O)([O-])OC[C@H](N[*])C([*])=O

The same reaction in each source database:
- MetaCyc: a (3R)-3-hydroxyacyl-[acyl-carrier protein] => a trans-2-enoyl-[acyl-carrier protein] + H2O

Names: 3-hydroxyacyl-[acyl-carrier-protein] dehydratase
EC numbers: 4.2.1.59 (3-hydroxyacyl-[acyl-carrier-protein] dehydratase)
Source identifiers: MetaCyc 3-HYDROXYDECANOYL-ACP-DEHYDR-RXN
MetaNetX MNXR150778
